Relations of Homo sapiens MIR5703 in Comparative Toxicogenomics Database, through Pathway Commons

MIR5703 is affected by cyclosporin A [PMID 27989131]; toluene [PMID 28245982].